MNXR152974: Adenosylmethionine-8-amino-7-oxononanoate transaminase

Reaction: (7R,8S)-7,8-diammoniononanoate (MNXM1140) + S-Adenosyl-4-methylthio-2-oxobutanoate (MNXM733831) = S-adenosyl-L-methionine (MNXM1363767) + (8S)-8-amino-7-oxononanoate (MNXM726864)
Not balanced or not checked.
Compounds:
- (7R,8S)-7,8-diammoniononanoate (MNXM1140; chebi:149469), C9H21N2O2, charge 1, SMILES C[C@H]([NH3+])[C@H]([NH3+])CCCCCC(=O)[O-]
- S-Adenosyl-4-methylthio-2-oxobutanoate (MNXM733831; biggM:amob), C15H19N5O6S, charge -1, SMILES C[S](CCC(=O)C(=O)[O-])CC1OC(N2C=NC3=C2N=CN=C3N)C(O)C1O
- S-adenosyl-L-methionine (MNXM1363767; chebi:59789), C15H23N6O5S, charge 1, SMILES C[S+](CC[C@H]([NH3+])C(=O)[O-])C[C@H]1O[C@@H](N2C=NC3=C2N=CN=C3N)[C@H](O)[C@@H]1O
- (8S)-8-amino-7-oxononanoate (MNXM726864; chebi:149468), C9H17NO3, charge 0, SMILES C[C@H]([NH3+])C(=O)CCCCCC(=O)[O-]
EC numbers: 2.6.1.62 (adenosylmethionine--8-amino-7-oxononanoate transaminase)

The same reaction in each source database:
- BiGG AMAOT_m (Adenosylmethionine-8-amino-7-oxononanoate transaminase): S-Adenosyl-4-methylthio-2-oxobutanoate + 7,8-Diaminononanoate = S-Adenosyl-L-methionine + 8-Amino-7-oxononanoate
- BiGG AMAOTr (Adenosylmethionine-8-amino-7-oxononanoate transaminase): S-Adenosyl-4-methylthio-2-oxobutanoate + 7,8-Diaminononanoate = 8-Amino-7-oxononanoate + S-Adenosyl-L-methionine
- VMH AMAOTr: S-Adenosyl-L-methionine + 8-Amino-7-oxononanoate => S-Adenosyl-4-methylthio-2-oxobutanoate + 7,8-Diaminononanoate
